bmpr1bb (ZFIN:ZDB-GENE-090610-1)
Organism: Danio rerio
Type: Gene Ontology causal activity model

Annotated activities:
- bmpr1bb acts causally upstream of or within dorsal/ventral pattern formation [PMID 19377468]
- bmpr1bb acts causally upstream of or within germ-line stem cell division [PMID 21775673]
- bmpr1bb acts causally upstream of or within BMP signaling pathway [PMID 19377468]